# S-adenosyl-L-methionine:12-hydroxydihydrochelirubine 12-O-methyltransferase
KEGG reaction R04705

Equation
S-Adenosyl-L-methionine + 12-Hydroxydihydrochelirubine <=> S-Adenosyl-L-homocysteine + Dihydromacarpine + H+

Compounds
* S-Adenosyl-L-methionine (C00019, C15H22N6O5S)
* S-Adenosyl-L-homocysteine (C00021, C14H20N6O5S)
* H+ (C00080, H)
* 12-Hydroxydihydrochelirubine (C05193, C21H17NO6)
* Dihydromacarpine (C05316, C22H19NO6)

Substrate-product pairs
* S-Adenosyl-L-methionine / S-Adenosyl-L-homocysteine (RC00003)
* 12-Hydroxydihydrochelirubine / Dihydromacarpine (RC00392)

Pathways
* Isoquinoline alkaloid biosynthesis (map00950)
* Metabolic pathways (map01100)
* Biosynthesis of secondary metabolites (map01110)

Enzymes
* 12-hydroxydihydrochelirubine 12-O-methyltransferase (EC 2.1.1.120)

Cross-references
* RHEA: 21095
